adhE
Escherichia coli K-12 MG1655, RegulonDB 14.5

Location: 1295446-1298121, reverse strand
Promoter sequences: the transcription start is the capital letter

Genes in order:
1. adhE (b1241): fused acetaldehyde-CoA dehydrogenase and Fe-dependent alcohol dehydrogenasealdehyde/alcohol dehydrogenase AdhE

Transcription units:
- adhE, from promoter adhEp (sigma38), start -292 from adhE, sequence ttgttatctagttgtgcaaaacatgctaatgtagccaccaaatcatactacaatttattaActgttagctataatggcgaa; activated by Fis; repressed by Lrp, Cra, NarL-phosphorylated. Weak evidence, PMID 8763968, 8423158, 31964733.
- adhE, from promoter adhEp1 (sigma70), start -292 from adhE, sequence ttgttatctagttgtgcaaaacatgctaatgtagccaccaaatcatactacaatttattaActgttagctataatggcgaa; activated by Fis; repressed by NarL-phosphorylated, Cra, Lrp. Weak evidence, PMID 8763968, 8423158, 31964733.
- adhE, from promoter adhEp2 (sigma38), start -188 from adhE, sequence tttgcaaaaatttgatttggatcacgtaatcagtacccagaagtgagtaatcttgcttacGccacctggaagtgacgcatt; activated by FNR; repressed by NarL-phosphorylated. Unrated evidence, PMID 8423158, 8763968, 31964733.
